MOAP1 (modulator of apoptosis 1)
Signalling relations curated in SPIKE. Organism: Homo sapiens.

Interacts with: BAX (IP) [PMID 16713569]; BCL2L1 (IP) [PMID 16713569]; CCDC85B (Y2H) [PMID 16189514]; BCL2 (IP) [PMID 16713569]; MAGEH1 (IP) [PMID 16189514, 16713569]; DPPA2 (IP) [PMID 16189514, 16713569]; UBQLN4 (IP) [PMID 16713569]